Karyopherin abnormalities in neurodegenerative proteinopathies
Karyopherin abnormalities in neurodegenerative proteinopathies. Terouz Pasha, et al. Brain. 2021 Oct;144(10):2915-2932. PMC8194669, F2

Nucleocytoplasmic transport and chaperone function of karyopherins. Left: Schematic diagram showing the RanGTP/GDP cycle through the nuclear pore complex. In the cytoplasm, RanGAP1, together with RanBP, hydrolyses RanGTP to maintain high cytoplasmic concentrations of RanGDP. In the nucleus, RCC1 (nuclear RanGEF) facilitates GTP-GDP exchange, causing high concentrations of RanGTP. These regulators maintain higher concentrations of RanGDP in the cytoplasm whilst preserving high levels of RanGTP in the karyoplasm, leading to a gradient required for energy-dependent nucleocytoplasmic transport. Right: Schematic diagram of the classical nuclear import and export pathway. During nuclear import, KPNB1 binds to KPNA, which itself is bound to the classical NLS (cNLS) of cargo, forming a trimeric complex. KPNA also exerts chaperone function to cargo-cNLS by shielding basic residues from hydrophobic/ionic interactions, which maintains a cargo protein in its native soluble state. KPNB1 carries the complex through the nuclear pore complex, where RanGTP binds, causing a conformational change in the bound importin (note, some KPNBs shown as beta bind directly to cargo forming a dimeric complex which directly translocates to the nucleus). This results in a trimeric complex of KPNA, nuclear export factor CAS, and RanGTP, and a dimeric complex consisting of KPNB1 and RanGTP. Both complexes then translocate back to the cytoplasm where their respective RanGTPs are hydrolysed to bind to the next cargo. During export, Exportin/KPNB (beta) bound to RanGTP binds to the cargo-NES of the cargo in the nucleoplasm. This complex is exported through the nuclear pore complex into the cytoplasm where RanGTP is hydrolysed, which triggers cargo release. CAS = cellular apoptosis susceptibility protein; RAN = Ras-related nuclear; RCC1 = regulator of chromosome condensation 1; Ran-GAP = Ran GTPase activating protein; RanBP1 = Ran binding protein 1; RanGEF = Ran guanine exchange factor.

Automatic matches of the figure's words to Homo sapiens gene names (unchecked): RAN, RCC1, NES, KPNB1
